RGS1 (regulator of G-protein signaling 1)
Signalling relations curated in SPIKE. Organism: Homo sapiens.

- Upstream: MYC inhibits (-) RGS1 by transcription regulation. MYC putative target genes [Zeller 2006, PMID 17093053]
- Interacts with: UTP14A (IP) [PMID 16169070]; MAP3K12 (IP) [PMID 16169070]; FUNDC2 (IP) [PMID 16169070]; TSC22D1 (IP) [PMID 16169070]